L-arabinitol (Homo sapiens): relations recorded in Recon X
The pairs below are inferred automatically from reactions and complexes. Any citations are for those, not for the pair itself.

L-arabinitol is produced from L-arabinose [PMID 9823300, 12071861, 12359133, 15234337]; L-xylulose [PMID 12359133, 13922173, 15234337].
L-arabinitol is used to produce L-xylulose [PMID 12359133, 13922173, 15234337].